Reaction: H2O + 6-Hydroxy-4-(N-isopropylamino)-2-(N-methylamino)-1,3,5-triazine <-> Methylamine + N-Isopropylammelide (SABIO-RK)

Pseudomonas sp.: hydroxydechloroatrazine ethylaminohydrolase (EC 3.5.4.43), atzB (P95442). Source: Hydroxyatrazine N-ethylaminohydrolase (AtzB): an amidohydrolase superfamily enzyme catalyzing deamination and dechlorination (PMID 17660279).
  H2O + 6-Hydroxy-4-(N-isopropylamino)-2-(N-methylamino)-1,3,5-triazine => Methylamine + N-Isopropylammelide; rate law Michaelis-Menten; recombinant; pH 7, 23 °C; concentration(6-Hydroxy-4-(N-isopropylamino)-2-(N-methylamino)-1,3,5-triazine) 0 to 0.0001 M, kcat/Km(6-Hydroxy-4-(N-isopropylamino)-2-(N-methylamino)-1,3,5-triazine) 3.5e+04 ± 2000 M^-1 s^-1, kcat 1.4 ± 0.1 s^-1, Km(6-Hydroxy-4-(N-isopropylamino)-2-(N-methylamino)-1,3,5-triazine) 4e-05 ± 2e-06 M